Regulated entity: STAM
Type: protein
Organism: Homo sapiens
Identifier: Q92783
Protein name: Signal transducing adapter molecule 1

Curated causal relations that act on it:
- USP8 (Ubiquitin carboxyl-terminal hydrolase 8) up-regulates the quantity of STAM by binding.
  Evidence (PMID 16520378; Homo sapiens, HeLa cell): Stability of the UBPY binding partner STAM is dramatically compromised in UBPY knockdown cells.
- JAK2 (Tyrosine-protein kinase JAK2) up-regulates STAM by phosphorylation.
  Evidence (PMID 9133424; Homo sapiens): Stam is associated with jak3 and jak2 tyrosine kinases via its itam region and phosphorylated by jak3 and jak2 upon stimulation with il-2.